AKR1B10 (aldo-keto reductase family 1, member B10 (aldose reductase))
Signalling relations curated in SPIKE. Organism: Homo sapiens.

- Interacts with: ACACA [PMID 18056116]